Relations of Homo sapiens DLG4 in PhosphoSitePlus, through Pathway Commons

DLG4 has its phosphorylation controlled by CAMK2A [PMID 25393018, 28692247]; FYN [PMID 18721130, 22709448, 24981431]; MARK2 [PMID 22807451]; SRC [PMID 18721130, 22709448, 24981431].
DLG4 has its state changed by CAMK2A [PMID 18311135, 25393018, 28692247]; SRC [PMID 9005855, 18721130, 21441918, 22709448, 24981431, 25330739].